a primary fatty amide

SwissLipids class SLM:000782304.
Parent class: Fatty amides
Formula: CH2NOR
SMILES: N(C(*)=O)([H])[H]
ChEBI: CHEBI:143129
Lipid structures in the class: 1